Relations of Homo sapiens PEX13 in Comparative Toxicogenomics Database, through Pathway Commons
This database curates links between chemicals and genes. Its gene-to-gene pairs are inferred by rule, often only because both genes are linked to the same chemical, so the cited papers may not show a direct effect.

PEX13 has its expression controlled by INS [PMID 28628672]; NOG [PMID 27188386].
PEX13 is affected by 3-isobutyl-1-methyl-7H-xanthine [PMID 28628672]; CGP 52608 [PMID 28238834]; Resveratrol [PMID 23557933]; Vincristine [PMID 23649840]; avobenzone [PMID 31016361]; belinostat [PMID 27188386]; bisphenol A [PMID 28628672]; bisphenol F [PMID 28628672]; caffeine [PMID 35688186]; calcitriol [PMID 21592394]; cisplatin [PMID 27392435]; copper(II) sulfate [PMID 19549813]; dexamethasone [PMID 28628672]; dicrotophos [PMID 28302478]; dorsomorphin [PMID 27188386]; entinostat [PMID 26272509, 27188386]; hydrogen peroxide [PMID 20044591]; indometacin [PMID 28628672]; isotretinoin [PMID 20436886]; leflunomide [PMID 28988120]; mercury dibromide [PMID 26272509, 27188386]; methyl methanesulfonate [PMID 23649840]; methylmercury chloride [PMID 23179753, 27188386, 28001369]; paracetamol [PMID 21420995, 22230336]; phenobarbital [PMID 19159669].
PEX13 is affected by quercetin [PMID 21632981]; testosterone [PMID 21592394]; trichostatin A [PMID 24935251, 26272509, 27188386, 28542535]; valproic acid [PMID 23179753, 26272509, 27188386]; vorinostat [PMID 27188386].
PEX13 is in a complex with RORA.